# Indapamide Diuretic Action Pathway (SMP0123031)

Organism: Homo sapiens
Category: Metabolite Pathway / Drug Action

## Summary
Indapamide is an oral thiazide-like diuretic drug that acts in the kidney, specifically in the distal convoluted tubule of the nephron. It is used for the treatment of hypertension or to treat fluid and salt retention associated with congestive heart failure. In the distal convoluted tubule (DCT), the regulation of ions such as sodium, potassium, calcium, chloride, and magnesium occurs. In epithelial cells of the DCT, the basolateral membrane consists of the Na+/K+ ATPase, which pumps Na+ into the interstitium-blood area and K+ into the epithelial cell; the Na+/Ca2+ exchanger, which pumps Na+ into the cell and Ca2+ into the interstitium-blood; and the chloride transporter which transports chloride into the interstitium-blood. The apical membrane contains a calcium channel that transports calcium from the lumen into the epithelial cell, a potassium channel that transports K+ out of the epithelial cell, and a Na+/Cl- cotransporter which transports Na+ and Cl- into the epithelial cell. Indapamide targets this Na+/Cl- cotransporter. Indapamide is transported from the blood into the epithelial cells. In the lumen, it has access to the Na+/Cl- transporter and inhibits it preventing Na+ reabsorption. The inhibition of Na+ reabsorption results in a low cytosolic concentration of Na+ and increases the solute concentration of the lumen. This decreases the lumen-epithelial cell concentration gradient and as a result, less water would be reabsorbed from the urine. This effect is valued in conditions such as hypertension because it allows more water to be excreted in the urine rather than be absorbed in the blood which increases blood volume. This effect leads to reduced plasma volume, reduced venous return, lower cardiac output, and eventually decreased blood pressure Side effects such as headache, dizziness, confusion, fast/irregular heartbeat, increased urination, muscle cramps or spasms and fatigue, weakness, or loss of energy can occur from taking indapamide. The drug is administered as an oral tablet.

## Proteins
Aquaporin-2 (AQP2, P41181); Transient receptor potential cation channel subfamily V member 5 (TRPV5, Q9NQA5); ATP-binding cassette sub-family C member 8 (ABCC8, Q09428); ATP-sensitive inward rectifier potassium channel 8 (KCNJ8, Q15842); ATP-sensitive inward rectifier potassium channel 11 (KCNJ11, Q14654); ATP-binding cassette sub-family C member 9 (ABCC9, O60706); Sodium/calcium exchanger 3 (SLC8A3, P57103); Chloride channel protein ClC-Ka (CLCNKA, P51800); Sodium/potassium-transporting ATPase subunit alpha-1 (ATP1A1, P05023); Sodium/potassium-transporting ATPase subunit alpha-2 (ATP1A2, P50993); Sodium/potassium-transporting ATPase subunit alpha-3 (ATP1A3, P13637); Sodium/potassium-transporting ATPase subunit alpha-4 (ATP1A4, Q13733); Sodium/potassium-transporting ATPase subunit beta-1 (ATP1B1, P05026); Sodium/potassium-transporting ATPase subunit beta-2 (ATP1B2, P14415); Sodium/potassium-transporting ATPase subunit beta-3 (ATP1B3, P54709); Sodium/potassium-transporting ATPase subunit gamma (FXYD2, P54710); ATPase, (Na+)/K+ transporting, beta 4 polypeptide; Transporter

## Genes in the diagram
SLC12A3

## Compounds and other labels in the diagram
Calcium; Chloride ion; Indapamide; Potassium; Sodium; Water

## References
PMID 9048343, PMID 15509592, PMID 16120822, PMID 18768590, PMID 10945469, PMID 11549322, PMID 21671119, PMID 16554811, PMID 7716548, PMID 8595887, PMID 9573340, PMID 20558321